Organism: Homo sapiens
Category: Drug Action

## Compounds and other labels in the diagram
Lercanidipine

Pathway: Lercanidipine Drug Metabolism Action Pathway (PW144646)